Model of a Slit/miR-218/Robo axis that regulates Vegf signaling and endocardial migration
A Slit/miR-218/Robo regulatory loop is required during heart tube formation in zebrafish. Jason E. Fish, et al. Development. 2011 Apr 1;138(7):1409-1419. PMC3050667, F7

Model of a Slit/miR-218/Robo axis that regulates Vegf signaling and endocardial migration. Slit2 inhibits the migration of the endocardium to the midline through a combination of negative regulation of the Vegf signaling pathway and Slit/Robo-mediated repulsion signals. During midline migration, the endocardium is likely to sense Slit2 secreted by the floor plate; however, autocrine signaling may also play a role in endocardial migration. The identity of the Slit2 receptor(s) that mediates the negative regulation of Vegf signaling is unclear as this effect appears to be at least partly Robo4 independent. The Slit2/3-encoded microRNA miR-218 targets Robo1 (and Robo2 and Srgap2, not shown) for repression. Robo1 positively regulates endocardial migration, perhaps by promoting the auto-phosphorylation of Vegfr2. However, increased Robo1 expression in miR-218 morphants may mediate Slit/Robo-mediated repulsion, suggesting that miR-218 might titrate the levels of Robo1 to facilitate heart field migration.

Text mining of the figure suggests these Danio rerio genes: slit2, robo1, slit3
